Pathway figure: Common adjuvants and proposed mechanisms
Paper: DNA Vaccines: Their Formulations, Engineering and Delivery. Michael Kozak, et al. Vaccines (Basel). 2024 Jan;12(1). PMC10820593, F5
Automatic matches of the figure's words to Homo sapiens gene names (unchecked): APP, CGAS, IRF3, IRF7, TNF

Caption: Common adjuvants and proposed mechanisms. (A) The CpG motifs stimulate TLRs, which activate signal transduction cascades, leading to nuclear upregulation of cytokines which stimulate immune cell response; most famously, the STING pathway. (B) Oil emulsions stimulate endoplasmic reticulum (ER) stress signaling pathway, which upregulates inflammatory cytokines, like interleukin-6 (IL-6), which activate and potentiate immune cells. (C) DNA stimulates signal transduction cascade, which upregulates transcription of inflammatory genes. (D) Aluminum causes inflammation and stimulates a release of ATP and DNA from injured cells, which activate DCs and macrophages. (E) Aluminum also stimulates inflammasomes. (F) Gene Adjuvants are immunostimulatory genes added to the plasmid for transcription within the cell (or can be delivered as separate plasmids alongside the vaccine), which are transcribed with the antigenic gene and work to potentiate immune cell response. Created with BioRender.com
